Schematic view of the sporopollenin synthesis pathway in Arabidopsis and peach
Prediction of components of the sporopollenin synthesis pathway in peach by genomic and expression analyses. Gabino Ríos, et al. BMC Genomics. 2013;14:40-40. PMC3556096, F7

Schematic view of the sporopollenin synthesis pathway in Arabidopsis and peach. Arabidopsis proteins involved in sporopollenin synthesis and deposition, and the transcriptional regulation of late anther development are shown in black. Peach putative orthologs of the genes coding for these proteins are shown in green (cluster A and non-clustered genes with earlier expression) and red (cluster B with later expression). Discontinuous arrows indicate transcriptional interactions. This figure has been adapted from [].

Text mining of the figure suggests these Homo sapiens genes: LAP3
